Curated chemical-gene interactions, Comparative Toxicogenomics Database
Organism: Bos taurus

The compound binds to protein:
- SCN9A (PMID 19486905)

Compound: Saxitoxin (MeSH D012530)
